Insulin Signaling and Heart Failure
Insulin Signaling and Heart Failure. Christian Riehle, et al. Circ Res. ;118(7):1151-1169. PMC4833475, F1

Simplified summary of key elements involved in insulin signal transduction that ultimately regulate multiple cellular processes. Upon binding to its ligand, insulin and IGF-1 receptors undergo autophosphorylation, which increases their tyrosine kinase activities. Tyrosine phosphorylation and activation of the docking proteins insulin receptor substrates 1 and 2 (IRS1/2), engages regulatory subunits of the phosphatidylinositol-3-kinase (PI3K) that generates phosphatidylinositol 3,4,5 tris phosphate (PIP3) from phosphatidylinositol 3,4, bis phosphate (PIP2). The serine threonine kinases phosphoinositide dependent protein kinase 1 (PDPK1) and Akt1 or Akt2 bind to PIP3 by their PH domains. PDPK1 phosphorylates Akt on Thr 308 and mTORC2 phosphorylates Akt1/2 on Ser 473. Once activated, Akt in turn phosphorylates multiple targets of which a subset is shown. Phosphorylation of these targets induces pleiotropic cellular responses: Bcl2 phosphorylation inhibits apoptosis, FOXO protein phosphorylation promotes nuclear exclusion, thereby repressing the expression of FOXO-regulated transcripts that mediate autophagy and apoptosis. TSC1/2 phosphorylation promotes mTOR activation, which increases mRNA translation, promotes protein synthesis, cell growth, mitochondrial fusion and also inhibits autophagy. Phosphorylation of glycogen synthase kinase (GSK) removes the repression of glycogen synthase, which in concert with increased availability of glucose promotes glycogen synthesis. Phosphorylation of endothelial nitric oxide synthase (NOSIII) or eNOS by Akt increases the generation of nitric oxide (NO) to promote vasodilation. Akt phosphorylation mediates the translocation of vesicles containing the GLUT4 glucose transporter in part by phosphorylating downstream targets such as AS160 (not shown), leading to increased glucose transport following insertion into the plasma membrane. Akt also mediates in part, translocation of the fatty acid translocase CD36. Insulin signaling also promotes activation of the mitogen activated protein kinases (ERK1/2) to increase the expression of various genes.

Possible Homo sapiens genes, matched automatically to the figure's text: IGF1, IRS1, IRS2, PDPK1, BCL2, AKT1, AKT2, TSC2, TSC1, CD36, MTOR, GSK3B, ULK1, EIF4E
